Pathway: L-tryptophan degradation via pyruvate pathway
Organism: Photorhabdus laumondii subsp. laumondii (strain DSM 15139 / CIP 105565 / TT01) (Photorhabdus luminescens subsp. laumondii)

Class: Amino-acid degradation

Sub-pathway: indole and pyruvate from L-tryptophan
Step 1 of 1: Tryptophanase, gene tnaA (plu0799), UniProt Q7N8C9, EC 4.1.99.1
  L-tryptophan + H2O = indole + pyruvate + NH4(+) [RHEA:19553]
  Cofactors: pyridoxal 5'-phosphate
  Evidence for the pathway: by sequence model
